MNXR169466: reaction in the MetaNetX namespace

Reaction: malonyl-CoA + an acyl-CoA = CO2 + CoA + a 3-oxoacyl-CoA
Not balanced or not checked.
Compounds:
- malonyl-CoA (MNXM1106093; chebi:57384), C24H33N7O19P3S, charge -5, SMILES CC(C)(COP(=O)([O-])OP(=O)([O-])OC[C@H]1O[C@@H](N2C=NC3=C2N=CN=C3N)[C@H](O)[C@@H]1OP(=O)([O-])[O-])[C@@H](O)C(=O)NCCC(=O)NCCSC(=O)CC(=O)[O-]
- an acyl-CoA (MNXM729257; chebi:58342), C22H31N7O17P3S*, charge -4, SMILES [*]C(=O)SCCNC(=O)CCNC(=O)[C@H](O)C(C)(C)COP(=O)([O-])OP(=O)([O-])OC[C@H]1O[C@@H](N2C=NC3=C2N=CN=C3N)[C@H](O)[C@@H]1OP(=O)([O-])[O-]
- CO2 (MNXM13; chebi:16526), CO2, charge 0, SMILES O=C=O
- CoA (MNXM727276; chebi:57287), C21H32N7O16P3S, charge -4, SMILES CC(C)(COP(=O)([O-])OP(=O)([O-])OC[C@H]1O[C@@H](N2C=NC3=C2N=CN=C3N)[C@H](O)[C@@H]1OP(=O)([O-])[O-])[C@@H](O)C(=O)NCCC(=O)NCCS
- a 3-oxoacyl-CoA (MNXM728004; chebi:90726), C24H33N7O18P3S*, charge -4, SMILES [*]C(=O)CC(=O)SCCNC(=O)CCNC(=O)[C@H](O)C(C)(C)COP(=O)([O-])OP(=O)([O-])OC[C@H]1O[C@@H](N2C=NC3=C2N=CN=C3N)[C@H](O)[C@@H]1OP(=O)([O-])[O-]

The same reaction in each source database:
- Rhea 50252: an acyl-CoA + malonyl-CoA + H(+) = a 3-oxoacyl-CoA + CO2 + CoA
